Pathway figure: Impacts of mutations in the TGFB signaling transduction components contribute to PDAC development
Paper: The Use of Genetically Engineered Mouse Models for Studying the Function of Mutated Driver Genes in Pancreatic Cancer. Ching-Chieh Weng, et al. J Clin Med. 2019 Sep;8(9):1369. PMC6780401, F3
Candidate Homo sapiens genes, from OCR of the figure and alias matching: KRAS, MICE, ADM, SMAD1, WAS, KLF10, TGFBI, BMPR2, TGFBR1

Caption: The impacts of mutations in the TGFβ signaling transduction components contribute to PDAC development. Overview of the dysregulation TGF-β/BMP signaling pathways in PDAC. In canonical TGFβ/Smad pathway, the receptor complexes of TGFβRI and TGFβRII are phosphorylated upon TGF-β binding and then activate Smad2/3 (R-Smad). Those activated R-Smads form a complex with the Co-Smad Smad4 and this complex is imported into the nucleus where in association with other transcription factors to regulate transcription of TGFβtarget genes. The TGFβ/BMP pathways’ components that are mutated, deleted, or downregulated, are listed and described in the boxes.
